# (R)-2-Methylmalate
KEGG compound C02612
Also called: (R)-2-Methylmalic acid; (R)-Citramalate; (R)-Citramalic acid; (R)-alpha-Hydroxypyrotartaric acid; D-Citramalate; D-Citramalic acid; D-alpha-Hydroxypyrotartaric acid; (2R)-2-Hydroxy-2-methylbutanedioate

## Properties
- Formula: C5H8O5
- Exact mass: 148.0372
- Mol weight: 148.11

## Reactions
- (R)-2-Methylmalate <=> 2-Methylmaleate + H2O (R03896, EC 4.2.1.35)
- (R)-2-Methylmalate + CO2 <=> Parapyruvate + H2O (R03995)
- Acetyl-CoA + Pyruvate + H2O <=> (R)-2-Methylmalate + CoA (R07399, EC 2.3.3.21)
- Succinyl-CoA + (R)-2-Methylmalate <=> Succinate + (3R)-Citramalyl-CoA (R10640, EC 2.8.3.20)

## Pathways
- Valine, leucine and isoleucine biosynthesis (map00290)
- C5-Branched dibasic acid metabolism (map00660)
- Metabolic pathways (map01100)
- 2-Oxocarboxylic acid metabolism (map01210)
- Biosynthesis of amino acids (map01230)

## Modules
- Isoleucine biosynthesis, pyruvate => 2-oxobutanoate (M00535)

## Cross-references
- PubChem: 5597
- ChEBI: 15586 30934
- J-GLOBAL: J73.970G
